Equation: D-ribulose 5-phosphate = D-xylulose 5-phosphate
Left side:
- D-ribulose 5-phosphate [D-ribulose 5-phosphate(2−)]: CHEBI:58121; formula C5H9O8P, charge -2; SMILES O=C(CO)[C@H](O)[C@H](O)COP(=O)([O-])[O-]
Right side:
- D-xylulose 5-phosphate [D-xylulose 5-phosphate(2−)]: CHEBI:57737; formula C5H9O8P, charge -2; SMILES O=C(CO)[C@@H](O)[C@H](O)COP(=O)([O-])[O-]
Reaction SMILES (left to right): O=C(CO)[C@H](O)[C@H](O)COP(=O)([O-])[O-]>>O=C(CO)[C@@H](O)[C@H](O)COP(=O)([O-])[O-]
Status: approved, chemically balanced.

Enzymes curated in Swiss-Prot (44 proteins, 41 organisms):
- Escherichia coli (strain K12): rpe (P0AG07; experimental; PMID:21402925)
- Homo sapiens (Human): RPEL1 (Q2QD12; by similarity); RPE (Q96AT9; experimental; PMID:20923965)
- Spinacia oleracea (Spinach): RPE (Q43157; experimental; PMID:8616224, PMID:9733539, PMID:9890975)
- Aquifex aeolicus (strain VF5): rpe (O67098; by sequence model)
- Arabidopsis thaliana (Mouse-ear cress): RPE (Q9SAU2; by similarity)
- Bacillus subtilis (strain 168): rpe (O34557; by sequence model)
- Buchnera aphidicola subsp. Acyrthosiphon pisum (strain APS) (Acyrthosiphon pisum symbiotic bacterium): rpe (P57603; by sequence model)
- Buchnera aphidicola subsp. Baizongia pistaciae (strain Bp): rpe (Q89A59; by sequence model)
- Buchnera aphidicola subsp. Schizaphis graminum (strain Sg): rpe (Q8K940; by sequence model)
- Candida glabrata (strain ATCC 2001 / BCRC 20586 / JCM 3761 / NBRC 0622 / NRRL Y-65 / CBS 138) (Yeast) (Nakaseomyces glabratus): RPE1 (Q6FL81; by similarity)
- Chlamydia muridarum (strain MoPn / Nigg): rpe (Q9PKR7; by sequence model)
- Chlamydia pneumoniae (Chlamydophila pneumoniae): rpe (Q9Z8Z9; by sequence model)
- Chlamydia trachomatis serovar D (strain ATCC VR-885 / DSM 19411 / UW-3/Cx): rpe (O84123; by sequence model)
- Cupriavidus necator (strain ATCC 17699 / DSM 428 / KCTC 22496 / NCIMB 10442 / H16 / Stanier 337) (Ralstonia eutropha): rpe1 (P40117; by sequence model); rpe2 (Q04539; by sequence model)
- Encephalitozoon cuniculi (strain GB-M1) (Microsporidian parasite): RPE1 (Q8SRP6; by similarity)
- Eremothecium gossypii (strain ATCC 10895 / CBS 109.51 / FGSC 9923 / NRRL Y-1056) (Yeast) (Ashbya gossypii): RPE1 (Q755M2; by similarity)
- Escherichia coli O157:H7: rpe (P0AG09; by sequence model)
- Escherichia coli O6:H1 (strain CFT073 / ATCC 700928 / UPEC): rpe (P0AG08; by sequence model)
- Haemophilus influenzae (strain ATCC 51907 / DSM 11121 / KW20 / Rd): rpe (P44756; by sequence model)
- Helicobacter pylori (strain ATCC 700392 / 26695) (Campylobacter pylori): rpe (P56188; by sequence model)
- Helicobacter pylori (strain J99 / ATCC 700824) (Campylobacter pylori J99): rpe (Q9ZJ75; by sequence model)
- Methanocaldococcus jannaschii (strain ATCC 43067 / DSM 2661 / JAL-1 / JCM 10045 / NBRC 100440) (Methanococcus jannaschii): rpe (Q58093; by sequence model)
- Mus musculus (Mouse): Rpe (Q8VEE0; by similarity)
- Mycobacterium bovis (strain ATCC BAA-935 / AF2122/97): rpe (P65761; by sequence model)
- Mycobacterium leprae (strain TN): rpe (Q9CCP9; by sequence model)
- Mycobacterium tuberculosis (strain ATCC 25618 / H37Rv): rpe (P9WI51; by sequence model)
- Mycobacterium tuberculosis (strain CDC 1551 / Oshkosh): rpe (P9WI50; by sequence model)
- Mycoplasmoides genitalium (strain ATCC 33530 / DSM 19775 / NCTC 10195 / G37) (Mycoplasma genitalium): rpe (P47358; by sequence model)
- Mycoplasmoides pneumoniae (strain ATCC 29342 / M129 / Subtype 1) (Mycoplasma pneumoniae): rpe (P75522; by sequence model)
- Oryza sativa subsp. japonica (Rice): Os09g0505700 (Q9SE42; by similarity); RPE (Q9ZTP5; by similarity)
- Pongo abelii (Sumatran orangutan) (Pongo pygmaeus abelii): RPE (Q5R5Y2; by similarity)
- Rhodobacter capsulatus (Rhodopseudomonas capsulata): rpe (P51012; by sequence model)
- Rhodospirillum rubrum: rpe (P51013; by sequence model)
- Saccharomyces cerevisiae (strain ATCC 204508 / S288c) (Baker's yeast): RPE1 (P46969; by similarity)
- Schizosaccharomyces pombe (strain 972 / ATCC 24843) (Fission yeast): SPAC31G5.05c (O14105; by similarity)
- Serratia marcescens: rpe (P45455; by sequence model)
- Shigella flexneri: rpe (P0AG10; by sequence model)
- Solanum tuberosum (Potato): (Q43843; by similarity)
- Streptomyces coelicolor (strain ATCC BAA-471 / A3(2) / M145): rpe (Q9L0Z5; by sequence model)
- Synechocystis sp. (strain ATCC 27184 / PCC 6803 / Kazusa): rpe (P74061; by sequence model)
- Treponema pallidum (strain DSM 117211 / Nichols): rpe (O66107; by sequence model)

Literature: PMID:13373810, PMID:13295228, PMID:13385247, PMID:3987693, PMID:13428737

Enzyme classification: EC 5.1.3.1, ribulose-phosphate 3-epimerase
Gene Ontology function: GO:0004750 D-ribulose-phosphate 3-epimerase activity
Cross-references: M-CSA M0270; Reactome R-HSA-71303.6; Reactome R-HSA-199803.5; KEGG R01529; EcoCyc RIBULP3EPIM-RXN; MetaCyc RIBULP3EPIM-RXN
Rhea entry RHEA:13677.
